NLRP3 inflammasome and cGAS-STING pathway activation
Mechanism by which porcine transmissible gastroenteritis virus disrupts host innate immunity. Zian Wang, et al. Front Immunol. 2025;16(NA). PMC12507764, F2

Schematic representation of NLRP3 inflammasome and cGAS-STING pathway activation. This figure illustrates the activation mechanisms and downstream effects of the NLRP3 inflammasome (on the left) and the cGAS-STING pathway (on the right), highlighting their interconnections in innate immune responses. The left panel shows that priming signals, which are mediated by TNFR, TLR, and IL-1R upon stimulation with TNF, PAMPs, and IL-1β, lead to NF-κB activation and NLRP3 inflammasome assembly. This assembly process involves nucleotide - binding oligomerization domain - containing protein 2 (NOD2), muramyl dipeptide (MDP), ATP, K+ efflux, and ROS, ultimately inducing caspase - 11 (CASP11) and interferon - β (IFNB) expression, pyroptosis, and IL-1β release. The right panel illustrates cyclic GMP - AMP synthase (cGAS) binding to cytosolic DNA to generate cGAMP, which activates STING translocation from the endoplasmic reticulum (ER)to the Golgi and subsequently triggers the activation of interferon regulatory factor 3 (IRF3) and NF-κB, resulting in antiviral responses and pro-inflammatory cytokine production. Shared regulatory elements include ROS and Ca²+ perturbations, mitochondrial damage, and lysosomal rupture, with organelles such as lysosomes, mitochondria, and autophagosomes contributing to inflammasome activation, pyroptosis, and cytokine synthesis

Possible Homo sapiens genes, matched automatically to the figure's text: TNF, NOD2, CGAS, MAVS, NF1, NLRP3, IRF3, NEK7, GSDMD
